# Somaliensene A
KEGG compound C22841
Also called: (1S,5R,6R)-6-Methyl-6-[(3E,7E,11E)-trimethyltrideca-3,7,11-trien-1-yl]bicyclo[3.1.1]hept-2-ene

Reactions:
* all-trans-Pentaprenyl diphosphate <=> Somaliensene A + Diphosphate (R13231, EC 4.2.3.216)
